ERCC3 (ERCC excision repair 3, TFIIH core complex helicase subunit)
Homo sapiens, PhosphoSitePlus regulatory sites

Protein type: DNA repair, damage; EC 3.6.4.12; Helicase; Transcription factor
UniProt: P19447

Modified sites with a known effect (2):
- S90 phosphorylation: HIFLEAFsPVYKYAQ | domain Helicase_C_3 | function: protein degradation; ubiquitination | note: polyubiquitination by SCF E3 ligase | PMID 30762924
- S751 phosphorylation: FGTMSSMsGADDTVY | function: activity, inhibited | PMID 15549133
